Category: Various pancreatic ductal adenocarcinomas
Organism: Homo sapiens
Source: UniProt tissue, tissue

Members (2):
S100P, S100PBP